Yohimbine
Cavia porcellus, Comparative Toxicogenomics Database, MeSH D015016

Effects on cell and tissue processes:
- Yohimbine analog inhibits the reaction [Serotonin results in increased negative regulation of colon smooth muscle contraction], in Colon (PMID 7556392)
- Yohimbine inhibits the reaction [Serotonin results in increased negative regulation of colon smooth muscle contraction], in Colon (PMID 7556392)
